Pathway figure: A model for the effect of JCAD CAD risk genotype on the Hippo signaling pathway
Paper: The JCAD gene at the 10p11 coronary artery disease locus regulates Hippo signaling in endothelial cells. Peter D. Jones, et al. Arterioscler Thromb Vasc Biol. 2018 Aug;38(8):1711-1722. PMC6296439, F6
Candidate Homo sapiens genes, from OCR of the figure and alias matching: RHO, MST1, LATS1, JCAD, LATS2
Candidate Mus musculus genes, from OCR of the figure and alias matching: Rho, Mst1, Lats1, Jcad, Lats2

Caption: A model for the effect of JCAD CAD risk genotype on the Hippo signaling pathway. The Hippo signaling pathway consists of a core kinase cascade comprising MST1/2 and LATS1/2 and is regulated by multiple extracellular signals. Our data suggests that JCAD acts downstream of RhoA to inhibit LATS2. We propose that in individuals with the non-risk genotype, lower JCAD expression results in more active LATS1/LATS2, increased phosphorylation of YAP/TAZ and its exclusion from the nucleus. Conversely, in individuals with the risk genotype, higher JCAD expression results in lower LATS1/2 activity, reduced YAP/TAZ phosphorylation and more active nuclear YAP, resulting in increased expression of pro-proliferative, anti-apoptotic and pro-inflammatory genes, promoting endothelial dysfunction and atherogenesis.
